Cltrn (MGI:MGI:1926234)
GO-CAM causal activity model. Organism: Mus musculus.

Annotated activities:
- Cltrn acts causally upstream of or within positive regulation of amino acid transport (occurs in metanephros) [PMID 17167413]
- Cltrn has protein binding; input Slc6a18; occurs in metanephros [PMID 17167413]
- Cltrn has protein binding; input Slc6a20b; occurs in metanephros [PMID 17167413]
- Cltrn has protein binding; input Slc6a19; occurs in metanephros [PMID 17167413]
Other statements:
- Cltrn (located in brush border membrane (part of renal proximal tubule)) [PMID 17167413]